Pathway: L-tryptophan biosynthesis
Organism: Salmonella typhimurium (strain LT2 / SGSC1412 / ATCC 700720)

Class: Amino-acid biosynthesis

Sub-pathway: L-tryptophan from chorismate
Step 1 of 5: Anthranilate synthase component 1, gene trpE (STM1723), UniProt P00898, EC 4.1.3.27
  chorismate + L-glutamine = anthranilate + pyruvate + L-glutamate + H(+) [RHEA:21732]
  Cofactors: Mg(2+)
  Regulation: Cooperatively feedback inhibited by tryptophan.
Step 1 of 5: Bifunctional protein TrpGD, gene trpGD (STM1724), UniProt P00905, EC 4.1.3.27, 2.4.2.18
  chorismate + L-glutamine = anthranilate + pyruvate + L-glutamate + H(+) [RHEA:21732]
  N-(5-phospho-beta-D-ribosyl)anthranilate + diphosphate = 5-phospho-alpha-D-ribose 1-diphosphate + anthranilate [RHEA:11768]
  Regulation: Cooperatively feedback inhibited by tryptophan.
Step 2 of 5: Bifunctional protein TrpGD, gene trpGD (STM1724), UniProt P00905, EC 4.1.3.27, 2.4.2.18
  chorismate + L-glutamine = anthranilate + pyruvate + L-glutamate + H(+) [RHEA:21732]
  N-(5-phospho-beta-D-ribosyl)anthranilate + diphosphate = 5-phospho-alpha-D-ribose 1-diphosphate + anthranilate [RHEA:11768]
  Regulation: Cooperatively feedback inhibited by tryptophan.
  Function: Part of a heterotetrameric complex that catalyzes the two-step biosynthesis of anthranilate, an intermediate in the biosynthesis of L-tryptophan. In the first step, the glutamine-binding beta subunit (TrpG) of anthranilate synthase (AS) provides the glutamine amidotransferase activity which generates ammonia as a substrate that, along with chorismate, is used in the second step, catalyzed by the large alpha subunit of AS (TrpE) to produce anthranilate. In the absence of TrpG, TrpE can synthesize anthranilate directly from chorismate and high concentrations of ammonia. In addition to synthesizing anthranilate, it also catalyzes the second step of the pathway, the transfer of the phosphoribosyl group of 5-phosphorylribose-1-pyrophosphate (PRPP) to anthranilate.
Step 3 of 5: Tryptophan biosynthesis protein TrpCF, gene trpC (STM1725), UniProt P00910, EC 4.1.1.48, 5.3.1.24
  N-(5-phospho-beta-D-ribosyl)anthranilate = 1-(2-carboxyphenylamino)-1-deoxy-D-ribulose 5-phosphate [RHEA:21540]
  1-(2-carboxyphenylamino)-1-deoxy-D-ribulose 5-phosphate + H(+) = (1S,2R)-1-C-(indol-3-yl)glycerol 3-phosphate + CO2 + H2O [RHEA:23476]
Step 4 of 5: Tryptophan biosynthesis protein TrpCF, gene trpC (STM1725), UniProt P00910, EC 4.1.1.48, 5.3.1.24
  N-(5-phospho-beta-D-ribosyl)anthranilate = 1-(2-carboxyphenylamino)-1-deoxy-D-ribulose 5-phosphate [RHEA:21540]
  1-(2-carboxyphenylamino)-1-deoxy-D-ribulose 5-phosphate + H(+) = (1S,2R)-1-C-(indol-3-yl)glycerol 3-phosphate + CO2 + H2O [RHEA:23476]
  Function: Bifunctional enzyme that catalyzes two sequential steps of tryptophan biosynthetic pathway. The first reaction is catalyzed by the isomerase, coded by the TrpF domain; the second reaction is catalyzed by the synthase, coded by the TrpC domain (By similarity).
Step 5 of 5: Tryptophan synthase alpha chain, gene trpA (STM1727), UniProt P00929, EC 4.2.1.20
  (1S,2R)-1-C-(indol-3-yl)glycerol 3-phosphate + L-serine = D-glyceraldehyde 3-phosphate + L-tryptophan + H2O [RHEA:10532]
  Function: The alpha subunit is responsible for the aldol cleavage of indoleglycerol phosphate to indole and glyceraldehyde 3-phosphate.
  Evidence for the pathway: by sequence model
Step 5 of 5: Tryptophan synthase beta chain, gene trpB (STM1726), UniProt P0A2K1, EC 4.2.1.20
  (1S,2R)-1-C-(indol-3-yl)glycerol 3-phosphate + L-serine = D-glyceraldehyde 3-phosphate + L-tryptophan + H2O [RHEA:10532]
  Cofactors: pyridoxal 5'-phosphate
